Organism: Homo sapiens
Assembly: Heteroheptamer

Components:
1. ARPC2 (Actin-related protein 2/3 complex subunit 2, UniProt O15144), 1 copy
2. ARPC3 (Actin-related protein 2/3 complex subunit 3, UniProt O15145), 1 copy
3. ARPC5 (Actin-related protein 2/3 complex subunit 5, UniProt O15511), 1 copy
4. ARPC4 (Actin-related protein 2/3 complex subunit 4, UniProt P59998), 1 copy
5. ACTR3 (Actin-related protein 3, UniProt P61158), 1 copy
6. ACTR2 (Actin-related protein 2, UniProt P61160), 1 copy
7. ARPC1A (Actin-related protein 2/3 complex subunit 1A, UniProt Q92747), 1 copy

Reactome: R-HSA-8868713
Evidence: physical interaction evidence used in manual assertion (ECO:0000353); intact:EBI-16187437
References: PMID 26655834, PMID 32661131

Complex: Actin-related protein 2/3 complex, ARPC1A-ACTR3-ARPC5 variant
Complex Portal accession: CPX-2586

Assembles branched actin networks capable of generating protrusive force and resisting mechanical deformation by stimulating new filament growth from the side of existing actin filaments associated with regions of the plasma membrane. Purified Arp2/3 complex is inactive but stimulates rapid actin polymerization in the presence of activator proteins, the most potent type being the VCA (Verprolin, cofilin, acidic) domain-containing Wiskott-Aldrich syndrome protein (WASP) family members. The Arp2/3 complex appears to bind VCA and an existing actin filament in a cooperative manner. Upon activation, ACTR2 and ACTR3 move into the side-by-side arrangement of consecutive actin subunits along the short pitch helical axis of an actin filament, mimicking a filamentous actin dimer and creating a template for new filament assembly. The process appears to be ATP-dependent.

Properties: The ARPC1A/B and ARPC5/5L isoforms differentially affect the actin nucleating properties of the Arp2/3 complex and the stability of the branched filament networks generated by it. Complexes containing ARPC1B and ARPC5L are significantly better at promoting actin assembly than those with ARPC1A and ARPC5 and the resulting networks are disassembled more slowly. This may be due looser, less structured N-terminal region of ARPC5L which may effect ATP binding.

Gene Ontology: Arp2/3 complex-mediated actin nucleation (GO:0034314); actin cytoskeleton (GO:0015629); Arp2/3 protein complex (GO:0005885); ATP binding (GO:0005524); actin binding (GO:0003779)